AminoAcids NitrogenMetabolism in an unnamed organism
Subsystem of plata_orig_xml (BioModels MODEL2408040005), a genome-scale metabolic model of an unnamed organism. It holds 8 reactions and 7 genes.

reaction | equation | compartment | EC | gene rule | PMID
GLNS: Glutamate-ammonia ligase | ATP + L_Glutamate + Ammonium -> ADP + L_Glutamine + H + Phosphate | cytoplasm | 6.3.1.2 | PFI1110w | -
GLUDxi: Glutamate dehydrogenase  NAD | L_Glutamate + H2O + NAD+ -> 2_Oxoglutarate + Nicotinamide adenine dinucleotide reduced + nh3 | cytoplasm | 1.4.1.2 | PF08_0132 | -
GLUDy: Glutamate dehydrogenase (NADP) | L_Glutamate + H2O + NADP+ <-> 2_Oxoglutarate + Nicotinamide adenine dinucleotide phosphate reduced + nh3 | cytoplasm | 1.4.1.4 | PF14_0164 | -
GLUDy[ap] | H2O + NADP+ + glu_L <-> Nicotinamide adenine dinucleotide phosphate reduced + akg + nh3 | apicoplast | 1.4.1.4 | PF14_0286 | -
CBPSam: Carbamoyl-phosphate synthase (ammonia) (mitochondria | 2 ATP + Bicarbonate + Ammonium -> 2 ADP + Carbamoyl_phosphate + 2 H + Phosphate | cytoplasm | 6.3.4.16 | PF13_0044 | -
1_7_1_3_mt | H + Nicotinamide adenine dinucleotide phosphate reduced + Nitrate -> H2O + NADP+ + Nitrite | mitochondria | 1.7.1.3 | PF13_0353 | -
NTRIR2x_mt: nitrite reductase [NAD(P)H] | 5 H + 3 Nicotinamide adenine dinucleotide reduced + Nitrite -> 2 H2O + 3 NAD+ + Ammonium | mitochondria | 1.7.1.4 | PF07_0085 | -
1_7_1_1_mt | H + Nicotinamide adenine dinucleotide reduced + Nitrate -> H2O + NAD+ + Nitrite | mitochondria | 1.7.1.1 | PF13_0353 | -